MNXR179969: ITP:D-fructose 6-phosphotransferase

Reaction: ITP (MNXM1103428) + D-fructose (MNXM1363862) = IDP (MNXM1104559) + beta-D-fructose 6-phosphate (MNXM1107898) + ADP (MNXM40333)
Not balanced or not checked.
Compounds:
- ITP (MNXM1103428; chebi:61402), C10H11N4O14P3, charge -4, SMILES O=C1NC=NC2=C1N=CN2[C@@H]1O[C@H](COP(=O)([O-])OP(=O)([O-])OP(=O)([O-])[O-])[C@@H](O)[C@H]1O
- D-fructose (MNXM1363862; chebi:37721), C6H12O6, charge 0, SMILES OC[C@H]1OC(O)(CO)[C@@H](O)[C@@H]1O
- IDP (MNXM1104559; chebi:58280), C10H11N4O11P2, charge -3, SMILES O=C1NC=NC2=C1N=CN2[C@@H]1O[C@H](COP(=O)([O-])OP(=O)([O-])[O-])[C@@H](O)[C@H]1O
- beta-D-fructose 6-phosphate (MNXM1107898; chebi:57634), C6H11O9P, charge -2, SMILES O=P([O-])([O-])OC[C@H]1O[C@](O)(CO)[C@@H](O)[C@@H]1O
- ADP (MNXM40333; chebi:456216), C10H12N5O10P2, charge -3, SMILES NC1=NC=NC2=C1N=CN2[C@@H]1O[C@H](COP(=O)([O-])OP(=O)([O-])[O-])[C@@H](O)[C@H]1O
EC numbers: 2.7.1.1 (hexokinase)

The same reaction in each source database:
- ModelSEED rxn31654 (ITP:D-fructose 6-phosphotransferase; R00876_c): ITP + D-Fructose = ADP + D-fructose-6-phosphate + IDP
